Pathway figure: Major pathways of energy metabolism in mitochondria of the peanut worm, Sipunculus nudus
Paper: Biochemistry and Evolution of Anaerobic Energy Metabolism in Eukaryotes. Miklós Müller, et al. Microbiol Mol Biol Rev. 2012 Jun;76(2):444-495. PMC3372258, Fig 8

Caption: Major pathways of energy metabolism in mitochondria of the peanut worm, Sipunculus nudus. The map is redrawn based on data reported previously (). This free-living worm inhabits sandy marine sediments ranging from intertidal to subtidal zones down to a 900-m depth, where it often encounters hypoxia. S. nudus deals with low oxygen by using the same pathways as those found in other marine invertebrates facing hypoxic or anoxic conditions. Fumarate serves as the terminal electron acceptor in the anaerobic branch of the respiratory chain and enables the synthesis of ATP not only via oxidative phosphorylation but also through propionate production from succinate. Additional ATP can be generated from succinyl-CoA in the pyruvate degradation pathway, leading to acetate as an end product (). The gray shading of lines is described in the legend of . Abbreviations: CI to CIV, respiratory complexes I to IV; UQ, ubiquinone; RQ, rhodoquinone; C, cytochrome c; A, ATPase; FRD, fumarate reductase; [2B], acetate:succinate CoA-transferase (subfamily 1B); [3], succinyl-CoA thiokinase; [5], malic enzyme; [6], pyruvate dehydrogenase complex; [8], fumarase; [9], pyruvate kinase; [11], malate dehydrogenase; [14], methylmalonyl-CoA mutase; [15], methylmalonyl-CoA epimerase; [16], propionyl-CoA carboxylase; [17], phosphoenolpyruvate carboxykinase (ITP/GTP dependent); [18], glutamate:pyruvate transaminase; [19], glutamate:oxaloacetate transaminase; [26], strombine dehydrogenase; [27], octopine dehydrogenase. The photograph shows Sipunculus nudus at the adult stage, with a length of ca. 15 cm. (Photograph courtesy of Matt du Fort.)
